(9Z)-(13S)-12,13-epoxyoctadeca-9,11,15-trienoate isomerase
KEGG reaction R03402

## Equation
(9Z,15Z)-(13S)-12,13-Epoxyoctadeca-9,11,15-trienoic acid <=> (9S,13S,15Z)-12-Oxophyto-10,15-dienoate

## Compounds
(9S,13S,15Z)-12-Oxophyto-10,15-dienoate (C01226, C18H28O3)
(9Z,15Z)-(13S)-12,13-Epoxyoctadeca-9,11,15-trienoic acid (C04672, C18H28O3)

## Substrate-product pairs
(9S,13S,15Z)-12-Oxophyto-10,15-dienoate / (9Z,15Z)-(13S)-12,13-Epoxyoctadeca-9,11,15-trienoic acid (RC00922)

## Pathways
alpha-Linolenic acid metabolism (map00592)
Metabolic pathways (map01100)
Biosynthesis of secondary metabolites (map01110)

## Modules
Jasmonic acid biosynthesis (M00113)

## Enzymes
allene-oxide cyclase (EC 5.3.99.6)

## Orthologs
allene oxide cyclase (AOC, K10525): Arabidopsis AOC4, AOC1, AOC2, AOC3

## Cross-references
RHEA: 22595
